Organism: Homo sapiens
Source: CollecTRI2
Regulator class: candidate transcription cofactor
Content: signed links from curated resources and from text mining of abstracts (ExTRI2); counts in brackets are statements of an increase or a decrease

Activated targets (35):
- SETD1A (SET domain containing 1A, histone lysine methyltransferase): ExTRI2; PMID 22266653
- MYOD1 (myogenic differentiation 1): ExTRI2; PMID 19329572
- PAX2 (paired box 2): ExTRI2 (4 up, 0 down); PMID 32279431
- MYF5 (myogenic factor 5): ExTRI2 (2 up, 0 down); PMID 29681515, 22863532, 19329572
- TP53 (tumor protein p53): ExTRI2; PMID 25023704
- NOS2 (nitric oxide synthase 2): ExTRI2; PMID 32440986
- POU5F1 (POU class 5 homeobox 1): ExTRI2; PMID 31555818
- SHH (sonic hedgehog signaling molecule): ExTRI2; PMID 37990471
- STEAP4 (STEAP4 metalloreductase): ExTRI2; PMID 37903897
- JARID2 (jumonji and AT-rich interaction domain containing 2): ExTRI2; PMID 31555818
- XIST (X inactive specific transcript): ExTRI2; PMID 28686623
- KIF20B (kinesin family member 20B): ExTRI2; PMID 37974198
- CCND1 (cyclin D1): ExTRI2; PMID 35563756
- BARD1 (BRCA1 associated RING domain 1): ExTRI2; PMID 37974198
- GATA3 (GATA binding protein 3): ExTRI2; PMID 25258321
- SMARCC1 (SWI/SNF related BAF chromatin remodeling complex subunit C1): ExTRI2; PMID 37974198
- ARID4A (AT-rich interaction domain 4A): ExTRI2; PMID 37974198
- CALB2 (calbindin 2): ExTRI2; PMID 37287122
- KMT2A (lysine methyltransferase 2A): ExTRI2 (2 up, 0 down); PMID 21124902, 26886794, 31544921, 20575550
- HIPK2 (homeodomain interacting protein kinase 2): ExTRI2 (2 up, 0 down); PMID 36553510, 37879562
- NANOG (Nanog homeobox): ExTRI2; PMID 31555818
- MYC (MYC proto-oncogene, bHLH transcription factor): ExTRI2; PMID 26420049
- SETD1B (SET domain containing 1B, histone lysine methyltransferase): ExTRI2; PMID 22266653
- SP6 (Sp6 transcription factor): ExTRI2; PMID 37990471
- EDN1 (endothelin 1): ExTRI2; PMID 25712920
- HOXC8 (homeobox C8): ExTRI2 (5 up, 0 down); PMID 18495928, 32021283
- ISL1 (ISL LIM homeobox 1): ExTRI2; PMID 33869215
- SOX2 (SRY-box transcription factor 2): ExTRI2; PMID 31555818
- TRA2B (transformer 2 beta homolog): ExTRI2; PMID 37974198
- ADAM17 (ADAM metallopeptidase domain 17): ExTRI2; PMID 37879562
- CTNNB1 (catenin beta 1): ExTRI2; PMID 35915089
- VEGFA (vascular endothelial growth factor A): ExTRI2; PMID 26420049
- HBB (hemoglobin subunit beta): ExTRI2; PMID 21642971, 17707229
- ESR1 (estrogen receptor 1): ExTRI2 (4 up, 0 down); PMID 25258321
- TFAP2D (transcription factor AP-2 delta): ExTRI2; PMID 18495928

Repressed targets (4):
- BCL2L1 (BCL2 like 1): ExTRI2 (2 up, 1 down); PMID 31870784
- DPY30 (dpy-30 histone methyltransferase complex regulatory subunit): ExTRI2 (2 up, 1 down); PMID 35563756, 31251903
- MT1L (metallothionein 1L (pseudogene)): ExTRI2; PMID 31138789
- MYOG (myogenin): ExTRI2; PMID 20716948

Targets with no sign in the literature, given a positive sign by the database's default rules (14):
- EGFR (epidermal growth factor receptor): ExTRI2; PMID 25996283
- FGFR3 (fibroblast growth factor receptor 3): ExTRI2; PMID 20046871
- FOS (Fos proto-oncogene, AP-1 transcription factor subunit): ExTRI2; PMID 24715476
- TP63 (tumor protein p63): ExTRI2; PMID 37990471
- TRAF1 (TNF receptor associated factor 1): ExTRI2; PMID 24952347
- DLX3 (distal-less homeobox 3): ExTRI2; PMID 24930734
- HOXA2 (homeobox A2): ExTRI2; PMID 20085832
- WDR5 (WD repeat domain 5): ExTRI2; PMID 32021283
- IL1B (interleukin 1 beta): ExTRI2; PMID 37262949
- ONECUT2 (one cut homeobox 2): ExTRI2; PMID 37433907
- RBBP5 (RB binding protein 5, histone lysine methyltransferase complex subunit): ExTRI2; PMID 32021283
- NOTCH1 (notch receptor 1): ExTRI2; PMID 31718694, 33863360
- WNT5A (Wnt family member 5A): ExTRI2; PMID 28880717
- IFNG (interferon gamma): ExTRI2; PMID 29036979

Regulator: ASH2L (ASH2 like, histone lysine methyltransferase complex subunit)
